RHEA:69763: a medium-chain fatty aldehyde + NAD(+) + H2O = a medium-chain fatty acid + NADH + 2 H(+)

Left side:
- a medium-chain fatty aldehyde [medium-chain fatty aldehyde]: CHEBI:142621; formula CHOR, charge 0; SMILES *C=O
- NAD(+) [NAD(1−)]: CHEBI:57540; formula C21H26N7O14P2, charge -1; SMILES NC(=O)c1ccc[n+]([C@@H]2O[C@H](COP(=O)([O-])OP(=O)([O-])OC[C@H]3O[C@@H](n4cnc5c(N)ncnc54)[C@H](O)[C@@H]3O)[C@@H](O)[C@H]2O)c1
- H2O [water]: CHEBI:15377; formula H2O, charge 0; SMILES O
Right side:
- a medium-chain fatty acid [medium-chain fatty acid anion]: CHEBI:59558; formula CO2R, charge -1; SMILES *C(=O)[O-]
- NADH [NADH(2−)]: CHEBI:57945; formula C21H27N7O14P2, charge -2; SMILES NC(=O)C1=CN([C@@H]2O[C@H](COP(=O)([O-])OP(=O)([O-])OC[C@H]3O[C@@H](n4cnc5c(N)ncnc54)[C@H](O)[C@@H]3O)[C@@H](O)[C@H]2O)C=CC1
- 2 x H(+) [hydron]: CHEBI:15378; formula H, charge 1; SMILES [H+]
Reaction SMILES (left to right): *C([H])=O.NC(=O)C1=CC=C[N+]([C@@H]2O[C@H](COP(=O)([O-])OP(=O)([O-])OC[C@H]3O[C@@H](N4C=NC5=C4N=CN=C5N)[C@H](O)[C@@H]3O)[C@@H](O)[C@H]2O)=C1.[H]O[H]>>*C(=O)[O-].NC(=O)C1=CN([C@@H]2O[C@H](COP(=O)([O-])OP(=O)([O-])OC[C@H]3O[C@@H](N4C=NC5=C4N=CN=C5N)[C@H](O)[C@@H]3O)[C@@H](O)[C@H]2O)C=CC1.[H+].[H+]
Status: approved, chemically balanced.
Gene Ontology function: GO:0052814 medium-chain fatty aldehyde dehydrogenase (NAD+) activity
Specific form of: a fatty aldehyde + NAD(+) + H2O = a fatty acid + NADH + 2 H(+) (RHEA:49832)
General form of 13 reaction(s):
- octanal + NAD(+) + H2O = octanoate + NADH + 2 H(+) (RHEA:44100)
- decanal + NAD(+) + H2O = decanoate + NADH + 2 H(+) (RHEA:44104)
- heptanal + NAD(+) + H2O = heptanoate + NADH + 2 H(+) (RHEA:44108)
- dodecanoate + NADH + 2 H(+) = dodecanal + NAD(+) + H2O (RHEA:44168)
- (2E)-octenal + NAD(+) + H2O = (2E)-octenoate + NADH + 2 H(+) (RHEA:59920)
- (E)-4-hydroxynon-2-enal + NAD(+) + H2O = (E)-4-hydroxynon-2-enoate + NADH + 2 H(+) (RHEA:67248)
- (E)-hept-2-enal + NAD(+) + H2O = (E)-hept-2-enoate + NADH + 2 H(+) (RHEA:67260)
- hexanal + NAD(+) + H2O = hexanoate + NADH + 2 H(+) (RHEA:67276)
- nonanal + NAD(+) + H2O = nonanoate + NADH + 2 H(+) (RHEA:69759)
- (E)-non-2-enal + NAD(+) + H2O = (E)-non-2-enoate + NADH + 2 H(+) (RHEA:69767)
- undecanal + NAD(+) + H2O = undecanoate + NADH + 2 H(+) (RHEA:88099)
- (E)-hex-2-enal + NAD(+) + H2O = (E)-hex-2-enoate + NADH + 2 H(+) (RHEA:88107)
- (Z)-hept-4-enal + NAD(+) + H2O = (Z)-hept-4-enoate + NADH + 2 H(+) (RHEA:88111)

Enzymes curated in Swiss-Prot (6 proteins, 4 organisms):
- Homo sapiens (Human): ALDH3B1, Aldehyde dehydrogenase family 3 member B1 (P43353; physiological direction left-to-right; experimental; PMID:17382292, PMID:23721920); ALDH3B2, Aldehyde dehydrogenase family 3 member B2 (P48448; physiological direction left-to-right; by similarity)
- Mus musculus (Mouse): Aldh3b2, Aldehyde dehydrogenase family 3 member B2 (E9Q3E1; physiological direction left-to-right; experimental; PMID:25286108); Aldh3b1, Aldehyde dehydrogenase family 3 member B1 (Q80VQ0; physiological direction left-to-right; experimental; PMID:25286108)
- Bos taurus (Bovine): ALDH3B1, Aldehyde dehydrogenase family 3 member B1 (Q1JPA0; physiological direction left-to-right; by similarity)
- Rattus norvegicus (Rat): Aldh3b1, Aldehyde dehydrogenase family 3 member B1 (Q5XI42; physiological direction left-to-right; by similarity)
